Operon: mntH
Organism: Escherichia coli K-12 MG1655
Source: RegulonDB 14.5
Location: 2511468-2512706, reverse strand
Promoter sequences: the transcription start is the capital letter

Genes in order:
1. mntH (b2392): Mn(2+):H(+) symporter

Transcription units:
- mntH, from promoter mntHp (sigma70), start -28 from mntH, sequence tcaccacaatccatttaaatgaatttgataatcattctcgtttggcatagcatgaaacatAgcaaaggctatgttttagag; activated by OxyR; repressed by MntR, [2Fe-2S] cluster. Weak evidence, PMID 21908668.
